Relations between molecules in a Homo sapiens pathway from INOH.
Pathway Commons derived these pairs by rule from the database's reactions. Any PMIDs belong to those reactions, and may not test the pair. Where INOH names a whole class, such as kinases, every member is listed, tested or not.

Each of BTRC, CUL1, SKP1 changes the state of CTNNB1 [PMID 10072378, 10074433, 10228155, 15473860, 16849322, 18929646 and 1 more].
GSK3B changes the state of CTNNB1 [PMID 8666229, 9065402, 9233789, 9312064, 9482734, 9990852 and 126 more].
GSK3B controls phosphorylation of CTNNB1 [PMID 8666229, 9065402, 9233789, 9312064, 9482734, 9990852 and 117 more].
Found in complexes with one another: APC, AXIN1, CTNNB1, GSK3B [PMID 10906131, 11157977, 11818547, 14681455, 15972957, 16188939 and 5 more].
Found in complexes with one another: APC, AXIN2, CTNNB1, GSK3B [PMID 14681455, 23169527, 25200911].
Found in complexes with one another: BTRC, CUL1, SKP1 [PMID 9736735, 9990852, 10097128, 10230406, 10471509, 10644755 and 100 more].

Genes (8): APC, AXIN1, AXIN2, BTRC, CTNNB1, CUL1, GSK3B, SKP1

Pathway: Beta catenin degradation signaling (Canonical) ( C. elegans endoderm induction Wnt signaling pathway Diagram )